Relations of Homo sapiens RRN3P2 in Comparative Toxicogenomics Database, through Pathway Commons

RRN3P2 is affected by O-methyleugenol [PMID 32234424]; aflatoxin B1 [PMID 27153756]; benzo[a]pyrene diol epoxide I [PMID 20018196]; methyl methanesulfonate [PMID 23649840]; valproic acid [PMID 24935251].